SDH1, succinate dehydrogenase flavoprotein subunit SDH1 (Saccharomyces cerevisiae S288c)

Lipid-related gene in the LIPID MAPS Proteome Database (LMP007115). Gene ID 853709. UniProt Q00711.

Synonyms: -
EC Number: 1.3.5.1
Catalytic Activity: Succinate + a quinone = fumarate + a quinol.
Cofactor: Name=FAD; Xref=ChEBI:CHEBI:57692;
Function: Catalytic subunit of succinate dehydrogenase (SDH) that is involved in complex II of the mitochondrial electron transport chain and is responsible for transferring electrons from succinate to ubiquinone (coenzyme Q). SDH1 and SDH2 form the catalytic dimer. Electrons flow from succinate to the FAD bound to SDH1, and sequentially through the iron-sulfur clusters bound to SDH2 and enter the membrane dimer formed by SDH3 and SDH4.
Pathway: Carbohydrate metabolism; tricarboxylic acid cycle; fumarate from succinate (eukaryal route): step 1/1.
Similarity: Belongs to the FAD-dependent oxidoreductase 2 family. FRD/SDH subfamily
Similarity: Belongs to the FAD-dependent oxidoreductase 2 family. FRD/SDH subfamily. {ECO:0000305}.
Subcellular Location: Mitochondrion inner membrane ; Peripheral membrane protein ; Matrix side .
Subcellular Location: Mitochondrion inner membrane {ECO:0000269 PubMed:11502169}; Peripheral membrane protein {ECO:0000269 PubMed:11502169}; Matrix side {ECO:0000269 PubMed:11502169}.
Subunit: Component of complex II composed of four subunits: a flavoprotein (FP), an iron-sulfur protein (IP), and a cytochrome b composed of a large and a small subunit. Interacts with EMI5/SDH5; interaction is required for FAD attachment
Subunit: Component of complex II composed of four subunits: a flavoprotein (FP), an iron-sulfur protein (IP), and a cytochrome b composed of a large and a small subunit. Interacts with EMI5/SDH5; interaction is required for FAD attachment. {ECO:0000269 PubMed:19628817}.
KEGG pathways: Biosynthesis of secondary metabolites; Carbon metabolism; Citrate cycle (TCA cycle); Citrate cycle (TCA cycle, Krebs cycle); Citrate cycle, second carbon oxidation, 2-oxoglutarate => oxaloacetate; Metabolic pathways; Oxidative phosphorylation; Succinate dehydrogenase (ubiquinone)
BioCyc pathways: cycle II (plants and fungi); Y-YEASTTCA cycle, aerobic respiration; aerobic respiration (cytochrome c); aerobic respiration (cytochrome c) (yeast); aerobic respiration (linear view)
Reactome pathways: Citric acid cycle (TCA cycle); Metabolism; Pyruvate metabolism and Citric Acid (TCA) cycle; Respiratory electron transport; Respiratory electron transport, ATP synthesis by chemiosmotic coupling, and heat production by uncoupling proteins.; The citric acid (TCA) cycle and respiratory electron transport
GO function: flavin adenine dinucleotide binding (IDA); succinate dehydrogenase (ubiquinone) activity (IDA)
GO process: cellular respiration (IMP); mitochondrial electron transport, succinate to ubiquinone (IDA); tricarboxylic acid cycle (IC)
GO component: mitochondrial membrane (IDA); mitochondrial respiratory chain complex II (IDA); mitochondrion (IDA)
Domains: FAD binding domain; Fumarate reductase/succinate dehydrogenase flavoprotein-like, C-terminal; Fumarate reductase/succinate dehydrogenase, FAD-binding site; Succinate dehydrogenase, flavoprotein subunit; Succinate dehydrogenase/fumarate reductase flavoprotein, catalytic domain; Succinate dehydrogenase/fumarate reductase, flavoprotein subunit